Reaction: acetyl-CoA:N-hydroxyputrescine N-acetyltransferase
KEGG reaction R13301

Equation:
Acetyl-CoA + N-Hydroxyputrescine <=> N1-Acetyl-N1-hydroxyputrescine + CoA

Compounds:
  CoA (C00010, C21H36N7O16P3S)
  Acetyl-CoA (C00024, C23H38N7O17P3S)
  N-Hydroxyputrescine (C22888, C4H12N2O)
  N1-Acetyl-N1-hydroxyputrescine (C22902)

Enzymes:
  N-hydroxyputrescine acetyltransferase (EC 2.3.1.316)
